A compound

Properties
  Formula: C15H17Cl2N3O2
  Exact mass: 341.0698
  Mol weight: 342.22

Classification
  Pesticides > Pesticides > Fungicides > Conazole fungicides

This compound is Propiconazole.
KEGG compound C11121

Cross-references
  CAS: 60207-90-1
  PubChem: 13303
  ChEBI: 8489
  J-GLOBAL: J18.426H
